5,6,7,8-tetrahydromethanopterin biosynthesis in Methanospirillum hungatei JF-1 (strain ATCC 27890 / DSM 864 / NBRC 100397 / JF-1)

Class: Cofactor biosynthesis

Member: GTP cyclohydrolase MptA, gene mptA (Mhun_2334), UniProt Q2FNB7, EC 3.5.4.39
  GTP + H2O = 7,8-dihydroneopterin 2',3'-cyclic phosphate + formate + diphosphate + H(+) [RHEA:25860]
  Cofactors: Fe(2+)
  Evidence for the pathway: by sequence model
